Pathway figure: Transcriptomic dissection reveals wide spread differential expression in chickpea during early time points of Fusarium oxysporum f. sp. ciceri Race 1 attack
Paper: Transcriptomic dissection reveals wide spread differential expression in chickpea during early time points of Fusarium oxysporum f. sp. ciceri Race 1 attack. Sumanti Gupta, et al. PLoS One. 2017;12(5):e0178164. PMC5460890, Fig 11
Text mining of the figure suggests these Homo sapiens genes: SMC2, XG, IRX3, CXCL6, NFU1

Caption: A. Network generated by pathway studio software showing interaction between protein synthesis and degradation related components. B. Network generated by pathway studio software showing interaction between structural components. C. Manual integrated network showing interaction and interconnections between protein synthesis and degradation related components (green box, black bordered yellow star) and structural components (blue boxes red stars). Protein synthesis and degradation related components FKBP15-2 (Peptidyl-prolyl cis-trans isomerase), UBQ1(Ubiquitin 1), UBQ10 (Ubiquitin 10), UBQ35 (Ubiquitin 35), PaB1(Proteasome subunit), HD (Histone deacetylase), RPT2A (Proteasome component), T6D22.3 (Elongation factor), EMB2780 (DNA polymerase), LBA1(Regulator of nonsense transcript like protein), RUB1 (Ubiquitin), PBE1(Proteasome components), ATHMG (FACT complex subunit SSRP1); structural components LHB1B1(Chlorophyll a/b binding protein), LHCA2 (Chlorophyll a/b binding protein), Delta TIP (Delta Tonoplanst intrinsic protein), Gamma TIP (Gamma Tonoplanst intrinsic protein), ELIP1(Early light inducible protein), GCP2(Tubulin gamma chain), FLA12 (Fasciclin like arabinogalactan protein), IRX3 (Cellulose synthase), ATFH8 (Formin like protein), NFU4 (NifU like protein), TUA6 (Tubulin alpha chain), SMC2 (Structural maintenance of chromosome), F8L15.150 (KRR motif containing protein 1).
